Pathway: L-lysine biosynthesis via AAA pathway
Organism: Eremothecium gossypii (strain ATCC 10895 / CBS 109.51 / FGSC 9923 / NRRL Y-1056) (Yeast) (Ashbya gossypii)

Class: Amino-acid biosynthesis

Sub-pathway: L-alpha-aminoadipate from 2-oxoglutarate
Step 3 of 5: Homoaconitase, mitochondrial, gene LYS4 (ABL106C), UniProt Q75DX9, EC 4.2.1.36
  (2R,3S)-homoisocitrate = cis-homoaconitate + H2O [RHEA:15485]
  Cofactors: [4Fe-4S] cluster
  Location: Mitochondrion

Sub-pathway: L-lysine from L-alpha-aminoadipate (fungal route)
Step 1 of 3: L-2-aminoadipate reductase large subunit, gene LYS2 (ADL346W), UniProt Q75BB3, EC 1.2.1.31, 1.2.1.95
  (S)-2-amino-6-oxohexanoate + NADP(+) + H2O = L-2-aminoadipate + NADPH + 2 H(+) [RHEA:12304]
  (S)-2-amino-6-oxohexanoate + NAD(+) + H2O = L-2-aminoadipate + NADH + 2 H(+) [RHEA:12308]
  (S)-2-amino-6-oxohexanoate + AMP + diphosphate + NADP(+) = L-2-aminoadipate + NADPH + ATP + H(+) [RHEA:46936]
  Cofactors: pantetheine 4'-phosphate
Step 3 of 3: Saccharopine dehydrogenase [NAD(+), L-lysine-forming], gene LYS1 (ACR167C), UniProt Q75BV4, EC 1.5.1.7
  L-saccharopine + NAD(+) + H2O = L-lysine + 2-oxoglutarate + NADH + H(+) [RHEA:12440]
  Location: Peroxisome
  Function: Catalyzes the NAD(+)-dependent cleavage of saccharopine to L-lysine and 2-oxoglutarate, the final step in the alpha-aminoadipate (AAA) pathway for lysin biosynthesis.
  Evidence for the pathway: by similarity
